Pathway figure: Interactions between auxin and the MAX pathway
Paper: Interactions between Auxin and Strigolactone in Shoot Branching Control. Alice Hayward, et al. Plant Physiol. 2009 Sep;151(1):400-412. PMC2735998, F6

Caption: Interactions between auxin and the MAX pathway. Regulatory signals represented in blue were investigated in this study. Step 1, Auxin traveling in the PATS promotes MAX3 and MAX4 expression in an AXR1-dependent manner, prevented if IAA12 is stabilized. Step 2, Auxin-promoted MAX3 and MAX4 transcript levels lead to increased strigolactone production, which leads to reduced bud outgrowth and reduced auxin export from buds into the PATS. Step 3, If strigolactones are low, branching is increased and auxin level increases, feedback up-regulating MAX3 and MAX4 to increase strigolactone levels as in step 1. Step 4, Strigolactone signaling may feedback down-regulate transcript levels independent of auxin; the dashed line indicates weak/putative interaction. Step 5, Auxin also down-regulates cytokinin synthesis, and cytokinin promotes branching. The environment/genotype/developmental program may influence each of these regulatory stages tissue specifically. [See online article for color version of this figure.]
